Pathway: CTP biosynthesis via de novo pathway
Organism: Syntrophobacter fumaroxidans (strain DSM 10017 / MPOB)

Class: Pyrimidine metabolism

Sub-pathway: UDP from UMP (UMPK route)
Step 1 of 1: Uridylate kinase, gene pyrH (Sfum_1780), UniProt A0LJ65, EC 2.7.4.22
  UMP + ATP = UDP + ADP [RHEA:24400]
  Regulation: Inhibited by UTP.
  Location: Cytoplasm
  Function: Catalyzes the reversible phosphorylation of UMP to UDP.
  Evidence for the pathway: by sequence model
